perfluorooctanoic acid
Bos taurus, Comparative Toxicogenomics Database, MeSH C023036

Perfluorooctanoic acid binds to protein:
- ALB (PMID 34450368)

Interactions in context:
- perfluorooctanoic acid binds to and results in decreased folding of PAEP protein (PMID 16019014)
